Organism: Homo sapiens

Receptors in cell-cell communication lists:
1. CD226 (CD226 antigen): listed by Baccin 2019 (via LIANA), CellChatDB (via LIANA), CellChatDB v2, ConnectomeDB2025, ICELLNET (via LIANA), ICELLNET v2, LIANA consensus, LRdb, NicheNet v1, NicheNet v2, OmniPath ligrecextra, connectomeDB2020; NECTIN signalling; cell-cell contact; KEGG: hsa04514; Checkpoint: Nectin; plasma membrane ligand; stimulation; PMID 27192565, 15607800, 15039383, 30888046, 12913096, 21982860, 15536144
2. TIGIT (T-cell immunoreceptor with Ig and ITIM domains): listed by CellChatDB (via LIANA), CellChatDB v2, CellPhoneDB v5, ConnectomeDB2025, ICELLNET (via LIANA), ICELLNET v2, LIANA consensus, NicheNet v1, NicheNet v2, OmniPath ligrecextra, connectomeDB2020; NECTIN signalling; cell-cell contact; KEGG: hsa04514; Signaling by Nectin; ligand-receptor; Checkpoint: Nectin; plasma membrane ligand; PMID 1313846, 24987108, 27192565, 19815499, 28515320, 37542773, 21982860, 27978489
3. NECTIN3 (Nectin-3): listed by Baccin 2019 (via LIANA), CellCall (via LIANA), CellPhoneDB v5, LRdb, NicheNet v1, NicheNet v2, connectomeDB2020; Adhesion by Nectin; adhesion-adhesion; plasma membrane ligand; PMID 19011627, 12740392, 12011057, 11544254
4. CD96 (T-cell surface protein tactile): listed by Baccin 2019 (via LIANA), ICELLNET (via LIANA), ICELLNET v2, LIANA consensus, NicheNet v2, connectomeDB2020; Checkpoint: Nectin; plasma membrane ligand; PMID 27192565, 30888046
5. PVRIG (Transmembrane protein PVRIG): listed by ConnectomeDB2025, ICELLNET v2, LRdb, NicheNet v2, OmniPath ligrecextra, connectomeDB2020; Checkpoint: Nectin; plasma membrane ligand; PMID 26755705, 30659054, 33147937, 38626767
6. NECTIN4 (Nectin-4): listed by CellCall (via LIANA), Cellinker (via LIANA), NicheNet v1, NicheNet v2; predicted
7. [this ligand] (Nectin-2): listed by NicheNet v2, connectomeDB2020; plasma membrane ligand; PMID 11544254
8. PVR (Poliovirus receptor): listed by Cellinker (via LIANA), NicheNet v2
9. TNFRSF12A (Tumor necrosis factor receptor superfamily member 12A): listed by NicheNet v1; predicted

Ligand: NECTIN2
Protein name: Nectin-2